Reaction catalysed:
- Preferential cleavage: Arg-|-Xaa, Lys-|-Xaa
Cofactors recorded on its proteins: Ca(2+) (27)

Swiss-Prot proteins (81 in 33 organisms):
- Aedes aegypti (Yellowfever mosquito) (Culex aegypti): AAEL007818 (P29786), AAEL013712 (P29787)
- Anopheles gambiae (African malaria mosquito): AgaP_AGAP005194 (Q7PPZ8), TRYP1 (P35035), TRYP2 (P35036), TRYP3 (P35037), TRYP4 (P35038), TRYP5 (P35039), TRYP6 (P35040), TRYP7 (P35041)
- Apis mellifera scutellata (Africanized honey bee): P83348
- Astacus astacus (Noble crayfish) (Astacus fluviatilis): P00765
- Blomia tropicalis (Mite): A1KXI1
- Bos taurus (Bovine): PRSS1 (P00760), Q29463
- Canis lupus familiaris (Dog) (Canis familiaris): PRSS1 (P06871), P06872
- Cassia leiandra (Marimari): C0HK48
- Choristoneura fumiferana (Spruce budworm moth) (Archips fumiferana): P35042
- Drosophila erecta (Fruit fly): alphaTry (P54624), betaTry (P54625), deltaTry (C0HKA5), epsilonTry (P54627), gammaTry (C0HKA6), thetaTry (P54628), etaTry (P54629), zetaTry (P54630)
- Drosophila melanogaster (Fruit fly): alphaTry (P04814), betaTry (P35004), deltaTry (C0HKA2), epsilonTry (P35005), gammaTry (C0HKA3), iotaTry (P52905), thetaTry (P42278), etaTry (P42279), zetaTry (P42280), CG30031 (C0HKA4)
- Felis catus (Cat) (Felis silvestris catus): P81071
- Fusarium oxysporum (Fusarium vascular wilt): P35049
- Gadus morhua (Atlantic cod): P16049, Q91041
- Gallus gallus (Chicken): Q90627, Q90628, Q90629
- Homo sapiens (Human): PRSS58 (Q8IYP2), PRSS1 (P07477), PRSS2 (P07478), PRSS3 (P35030), PRSS3P2 (Q8NHM4)
- Lucilia cuprina (Green bottle fly) (Australian sheep blowfly): P35043, P35044
- Manduca sexta (Tobacco hawkmoth) (Tobacco hornworm): P35045, P35046, P35047
- Mus musculus (Mouse): Prss58 (Q8BW11), Prss2 (P07146), Try4 (Q9R0T7), Try5 (Q9QUK9)
- Penaeus monodon (Giant tiger prawn): P35050
- Phaedon cochleariae (Mustard beetle): O97399
- Pleuronectes platessa (European plaice): P35034
- Protopterus aethiopicus (Marbled lungfish): P35051
- Rattus norvegicus (Rat): Prss58 (Q6IE06), Prss1 (P00762), Prss2 (P00763), Try3 (P08426), Try4 (P12788), P32821, P32822
- Saccharopolyspora erythraea (Streptomyces erythraeus): P24664
- Salmo salar (Atlantic salmon): P35031, P35032, P35033
- Sarcophaga bullata (Grey flesh fly) (Neobellieria bullata): P51588
- Simulium vittatum (Striped black fly): P35048
- Squalus acanthias (Spiny dogfish): P00764
- Streptomyces griseus: sprT (P00775)
- Sus scrofa (Pig): P00761
- Tyrophagus putrescentiae (Mold mite) (Acarus putrescentiae): C6ZDB5
- Xenopus laevis (African clawed frog): P19799, P70059

This is EC 3.4.21.4, trypsin.
Other names: alpha-trypsin; beta-trypsin
Class: Hydrolases (EC 3.-.-.-) > Acting on peptide bonds (peptidases) (EC 3.4.-.-) > Serine endopeptidases (EC 3.4.21.-)
Comments:
- Belongs to peptidase family S1.
- Formerly EC 3.4.4.4.
